EC 1.8.4.12: peptide-methionine (R)-S-oxide reductase (BRENDA) (part 4 of 7)
Crystal structure in Neisseria meningitidis: selenomethionine-substituted peptide methionine sulfoxide reductase B domain, hanging drop vapour diffusion method in multiwell tissue-culture plates, 0.004 ml protein solution containing 75 mg/ml protein in 50 mM Tris-HCl, pH 8.0, mixed with 0.004 ml precipitant solution at 20°C, 3 days, X-ray diffraction structure determination and analysis at 1.8 A resolution [Kauffmann 2002]; batch method, using 30% PEG 400, 0.1 M Tris-HCl (pH 8.5), and 0.2 M Na-citrate [Ranaivoson 2009]
Cloning in Neisseria meningitidis: overexpression of wild-type and mutant enzymes in Escherichia coli [Olry 2002]; overexpression of the MsrB domain in Escherichia coli, strain B834(DE3) produces a selenomethionine-substituted MsrB [Kauffmann 2002]; expression of wild-type and mutant enzymes in Escherichia coli [Olry 2004]; genes msrB and msrA, EC 1.8.4.11, are translationally fused [Ezraty 2005]; expression in Escherichia coli [Neiers 2007]
Purification in Neisseria meningitidis: recombinant MsrB domain from Escherichia coli [Kauffmann 2002]
Names used in Neisseria meningitidis: methionine sulfoxide reductase [Olry 2002, Weissbach 2005, Ezraty 2005, Boschi-Muller 2005]; MsrB [Olry 2002, Olry 2004, Ezraty 2005, Boschi-Muller 2005, Kauffmann 2005, Olry 2005, Neiers 2007, Ranaivoson 2009]; PilB [Olry 2002, Kauffmann 2002, Boschi-Muller 2005, Olry 2005]; MSR [Kauffmann 2002, Weissbach 2005]; peptide methionine sulfoxide reductase [Kauffmann 2002]; methionine sulfoxide reductase B [Olry 2004, Neiers 2007, Ranaivoson 2009]; MsrA/B (bifunctional enzyme: EC 1.8.4.11/EC 1.8.4.12) [Weissbach 2005]; peptide methionine sulfoxide reductase type B [Kauffmann 2005]; methionine-R-sulfoxide reductase B [Olry 2005]; MsrA/B (bifunctional enzyme EC 1.8.4.11/EC 1.8.4.12) [Boschi-Muller 2008]; MsrA/MsrB (bifunctional enzyme EC 1.8.4.11/EC 1.8.4.12) [Kim 2007]; PilB protein (bifunctional enzyme EC 1.8.4.11/1.8.4.12) [Quinternet 2008]

Protein in Neisseria gonorrhoeae: gene msr encodes an enzyme showing both MsrA, methionine S-oxide reductase (S-form oxidizing), and MsrB, methionine S-oxide reductase (R-form oxidizing), activity [Weissbach 2005]; studied in [Ezraty 2005]; msrAB (P14930) (enzyme belongs to the MsrB group IIS) [Kauffmann 2005]; msrAB (P14930) (enzyme contains MsrA and MsrB domains; PilB enzyme has 2 catalytic domains showing MsrA, methionine S-oxide reductase (S-form oxidizing), and MsrB, methionine S-oxide reductase (R-form oxidizing), activity, respectively, the MsrB domain contains a selenomethionine at position 39) [Lowther 2002]; bifunctional enzyme MsrA/B, gene pilB [Brot 2006]; variant VD300, bifunctional enzyme MsrA/B, gene pilB [Skaar 2002]
Reaction and mechanism in Neisseria gonorrhoeae: L-methionine (R)-sulfoxide + thioredoxin = L-methionine + thioredoxin disulfide + H2O (catalytic mechanism involves the formation of a sulfenic acid intermediate) [Ezraty 2005]; L-methionine (R)-sulfoxide + thioredoxin = L-methionine + thioredoxin disulfide + H2O (mechanism, active site structure, conserved catalytic Cys residues are essential for activity, Cys residue recycling, overview) [Kauffmann 2005]; L-methionine (R)-sulfoxide + thioredoxin = L-methionine + thioredoxin disulfide + H2O (reaction mechanism, modeling of substrate binding at the active site, Cys444 and Cys495 are involved) [Lowther 2002]
Natural substrates and products in Neisseria gonorrhoeae: L-methionine (R,S)-sulfoxide + thioredoxin -> L-methionine + thioredoxin disulfide (the enzyme protects cells against oxidative damage and plays a role in age-related misfunctions) [Weissbach 2005]; L-methionine (R)-sulfoxide + thioredoxin -> L-methionine + thioredoxin disulfide + H2O (MsrB is specific for the R-form) [Ezraty 2005]; enzyme acts on free and protein-bound methionine [Ezraty 2005]; The thioredoxin domain of PilB can use electrons from DsbD to reduce downstream methionine sulfoxide reductases, overview [Brot 2006]; PilB affects the survival of the organism to reactive oxygen species, PilB is not involved in piliation, pilin production, or adherence [Skaar 2002]
Substrates and products in Neisseria gonorrhoeae: L-methionine (R,S)-sulfoxide + thioredoxin -> L-methionine + thioredoxin disulfide (enzyme MsrA/B shows both MsrA and MsrB activity, free and protein-bound methionine) [Weissbach 2005]; substrate specificity and activity of MsrB/PilB in comparison to MsrA, overview [Weissbach 2005]; N-acetyl-L-methionine (R,S)-sulfoxide + thioredoxin -> N-acetyl-L-methionine + thioredoxin disulfide (enzyme MsrA/B shows both MsrA and MsrB activity, free and protein-bound methionine) [Weissbach 2005]; L-methionine (R)-sulfoxide + thioredoxin -> L-methionine + thioredoxin disulfide + H2O (MsrB activity of the tandem domains of PilB, the MsrB domain alone does not utilize the S-isomer) [Lowther 2002]; the tandem domains of PilB also possess MsrA activity utilizing L-methionine (S)-sulfoxide as substrate, the MsrA domain alone does very poorly utilize the R-isomer [Lowther 2002]; the bifunctional enzyme catalyzes both reactions of MsrB or PilB, EC 1.8.4.12, and of MsrA or PilA, EC 1.8.4.11, the catalytic sites for the two different activities are localized separately on the enzyme molecule, overview [Brot 2006]; the bifunctional enzyme catalyzes both reactions of MsrB or PilB, EC 1.8.4.12, and of MsrA or PilA, EC 1.8.4.11, the catalytic sites for the two different activities are localized separatly on the enzyme molecule, overview [Skaar 2002]; N-acetyl-L-methionine-(R)-S-oxide + thioredoxin -> N-acetyl-L-methionine + thioredoxin disulfide + H2O [Skaar 2002]
Cofactors in Neisseria gonorrhoeae: thioredoxin [Weissbach 2005, Ezraty 2005, Lowther 2002, Skaar 2002]; thioredoxin (PilB contains an N-terminal thioredoxin-like domain, the NT domain, fused to the MsrA and MSrB domains, structure overview) [Brot 2006]
Metals and ions in Neisseria gonorrhoeae: PilB is a selenocysteine-containing enzyme [Brot 2006]
Specific activity in Neisseria gonorrhoeae: 0.075 µmol/min/mg (purified recombinant MsrA/MsrB tandem domain, substrate L-methionine (R)-sulfoxide) [Lowther 2002]; 0.11 µmol/min/mg (purified recombinant MsrB domain alone, substrate L-methionine (R)-sulfoxide) [Lowther 2002]
Localisation in Neisseria gonorrhoeae: membrane (outer cell membrane) [Ezraty 2005]; periplasm [Brot 2006]; outer membrane [Skaar 2002]
Variants in Neisseria gonorrhoeae: mutant strains produce a truncated version of fused MsrA/MsrB with increased sensitivity to H2O2 and superoxide anions [Ezraty 2005]; L38M/L41M (site-directed mutagenesis, mutation of the NT domain of PilB, thioredoxin binding structure, crystal structure analysis, overview) [Brot 2006]; construction of truncated PilB domain forms, which show decreased survival of the organism to reactive oxygen species, the mutations do not affect piliation, pilin production, or adherence, overview [Skaar 2002]
Subunits in Neisseria gonorrhoeae: x * 57000, MsrA/B [Weissbach 2005]; the 2 enzyme activities, MsrA and MsrB, form domains of a single polypeptide together with a third thioredoxin-like domain [Ezraty 2005]; analysis of three-dimensional structure and active site structure [Kauffmann 2005]; enzyme domain and active site structure, MsrB domain comprises residues 375-522, overview [Lowther 2002]; x * 15000-35000, recombinant His-tagged PilB forms, SDS-PAGE [Skaar 2002]
Molecular weight in Neisseria gonorrhoeae: 57000 Da (x * 57000, MsrA/B) [Weissbach 2005]
pH optimum in Neisseria gonorrhoeae: 6.9 (assay at) [Lowther 2002]; 7.4 (assay at) [Brot 2006]
Temperature optimum in Neisseria gonorrhoeae: 37 °C (assay at) [Lowther 2002, Brot 2006]
Crystal structure in Neisseria gonorrhoeae: purified recombinant detagged MsrB domain containing SeMet39, hanging drop vapour-diffusion method, 15 mg/ml protein in 20 mM Tris, pH 8.5, 10% v/v glycerol, against a well solution containing 0.1 M sodium cacodylate, pH 6.5, 30% w/v PEG 4000, room temperature, X-ray diffraction structure determination and analysis at 1.8 A resolution, modeling [Lowther 2002]; purified recombinant PilB mutant L38M/L41M, vapour diffusion method, 30 mg/ml protein in 20 mM HEPES, pH 7.5, and 100 mM NaCl, is mixed with well solution containing 0.1 M MES, pH 6.5, 0.2 M ammonium sulfate, 26% PEG 2000 monomethylester, and 25% glycerol, X-ray diffraction structure determination and analysis at 1.6 A resolution, multiwavelength anomalous dispersion at -170°C [Brot 2006]
Cloning in Neisseria gonorrhoeae: gene msr or pilB, DNA sequence determination and analysis [Weissbach 2005]; genes msrA and msrB are translationally fused [Ezraty 2005]; overexpression of the full length tandem enzyme, the MsrA, and the MsrB domains, all His-tagged, in Escherichia coli [Lowther 2002]; gene pilB, expression of N-terminally His-tagged full-length wild-type and mutant PilB and MsrB domain variants in Escherichia coli [Brot 2006]; gene pilB, transposon insertion, truncated PilB enzyme forms of the enzyme lacking the MsrA domain from strain MS11, variant VD300, overexpression of the His-tagged PilB forms in Escherichia coli strain Xl-1 blue [Skaar 2002]
Purification in Neisseria gonorrhoeae: recombinant His-tagged full length tandem enzyme, MsrA, and MsrB domains from Escherichia coli, tags are removed by thrombin digestion [Lowther 2002]; recombinant N-terminally His-tagged full-length PilB and MsrB domain variants from Escherichia coli by nickel affinity chromatography followed by cleavage of the His-Tag through thrombin, followed by gel filtration and ion exchange chomatography [Brot 2006]; recombinant His-tagged PilB forms in Escherichia coli strain Xl-1 blue by nickel affinity chromatography [Skaar 2002]
Names used in Neisseria gonorrhoeae: methionine sulfoxide reductase [Weissbach 2005, Ezraty 2005, Lowther 2002]; MsrA/B [Weissbach 2005]; MsrA/B (bifunctional enzyme: EC 1.8.4.11/EC 1.8.4.12) [Weissbach 2005]; PilB [Weissbach 2005, Lowther 2002, Brot 2006, Skaar 2002]; MsrB [Ezraty 2005, Kauffmann 2005, Lowther 2002, Brot 2006, Skaar 2002]; peptide methionine sulfoxide reductase type B [Kauffmann 2005]; methionine sulfoxide reductase B [Lowther 2002]

Protein in Helicobacter pylori: gene msr encodes an enzyme showing both MsrA, methionine S-oxide reductase (S-form oxidizing), and MsrB, methionine S-oxide reductase (R-form oxidizing), activity [Weissbach 2005]; studied in [Ezraty 2005]; enzyme forms MsrA and MsrB are fused together forming a single protein termed Msr [Alamuri 2004]; msrAB (O25011) [Kim 2021]
Reaction and mechanism in Helicobacter pylori: L-methionine (R)-sulfoxide + thioredoxin = L-methionine + thioredoxin disulfide + H2O (catalytic mechanism involves the formation of a sulfenic acid intermediate) [Ezraty 2005]
Natural substrates and products in Helicobacter pylori: L-methionine (R,S)-sulfoxide + thioredoxin -> L-methionine + thioredoxin disulfide (the enzyme protects cells against oxidative damage and plays a role in age-related misfunctions) [Weissbach 2005]; L-methionine (R)-sulfoxide + thioredoxin -> L-methionine + thioredoxin disulfide + H2O (MsrB is specific for the R-form) [Ezraty 2005]; enzyme repairs oxidatively damaged free and protein bound methionine and recycles it from methionine sulfoxide, role of the MsrA/MsrB repair pathway in cellular protein dynamics [Ezraty 2005]; L-methionine (R)-sulfoxide + thioredoxin -> L-methionine + thioredoxin disulfide + H2O (important antioxidant enzyme and colonization factor in the gastric pathogen, a methionine repair enzyme responsible for stress resistance) [Alamuri 2004]
Substrates and products in Helicobacter pylori: L-methionine (R,S)-sulfoxide + thioredoxin -> L-methionine + thioredoxin disulfide (enzyme MsrA/B shows both MsrA and MsrB activity, free and protein-bound methionine) [Weissbach 2005]; enzyme acts on free and protein-bound methionine [Ezraty 2005]; L-methionine (R)-sulfoxide + thioredoxin -> L-methionine + thioredoxin disulfide + H2O [Alamuri 2004]; the enzyme also exhibits MsrA activity utilizing L-methionine (S)-sulfoxide as substrate [Alamuri 2004]; dabsyl-L-methionine (R)-sulfoxide + dithiothreitol -> dabsyl-L-methionine + dithiothreitol disulfide + H2O [Kim 2021]
Cofactors in Helicobacter pylori: thioredoxin [Weissbach 2005, Ezraty 2005, Alamuri 2004]
KM in Helicobacter pylori: 0.02 mM for dabsyl-L-methionine (R)-sulfoxide (pH 7.5, 37°C, mutant enzyme E339A) [Kim 2021]; 0.03 mM for dabsyl-L-methionine (R)-sulfoxide (pH 7.5, 37°C, mutant enzyme Y343F) [Kim 2021]; 0.05 mM for dabsyl-L-methionine (R)-sulfoxide (pH 7.5, 37°C, wild-type enzyme) [Kim 2021]; 0.05 mM for dabsyl-L-methionine (R)-sulfoxide (pH 7.5, 37°C, mutant enzyme E193A/D197A) [Kim 2021]; 0.06 mM for dabsyl-L-methionine (R)-sulfoxide (pH 7.5, 37°C, mutant enzyme D197A) [Kim 2021]; 0.06 mM for dabsyl-L-methionine (R)-sulfoxide (pH 7.5, 37°C, mutant enzyme E193A) [Kim 2021]
kcat in Helicobacter pylori: 0.045 s-1 for dabsyl-L-methionine (R)-sulfoxide (pH 7.5, 37°C, mutant enzyme E339A) [Kim 2021]; 0.05 s-1 for dabsyl-L-methionine (R)-sulfoxide (pH 7.5, 37°C, mutant enzyme E193A/D197A) [Kim 2021]; 0.073 s-1 for dabsyl-L-methionine (R)-sulfoxide (pH 7.5, 37°C, mutant enzyme D197A) [Kim 2021]; 0.078 s-1 for dabsyl-L-methionine (R)-sulfoxide (pH 7.5, 37°C, mutant enzyme E193A) [Kim 2021]; 0.087 s-1 for dabsyl-L-methionine (R)-sulfoxide (pH 7.5, 37°C, mutant enzyme Y343F) [Kim 2021]; 0.157 s-1 for dabsyl-L-methionine (R)-sulfoxide (pH 7.5, 37°C, wild-type enzyme) [Kim 2021]
kcat/KM in Helicobacter pylori: 1 mM-1 s-1 for dabsyl-L-methionine (R)-sulfoxide (pH 7.5, 37°C, mutant enzyme E193A/D197A) [Kim 2021]; 1.22 mM-1 s-1 for dabsyl-L-methionine (R)-sulfoxide (pH 7.5, 37°C, mutant enzyme D197A) [Kim 2021]; 1.3 mM-1 s-1 for dabsyl-L-methionine (R)-sulfoxide (pH 7.5, 37°C, mutant enzyme E193A) [Kim 2021]; 2.25 mM-1 s-1 for dabsyl-L-methionine (R)-sulfoxide (pH 7.5, 37°C, mutant enzyme E339A) [Kim 2021]; 2.88 mM-1 s-1 for dabsyl-L-methionine (R)-sulfoxide (pH 7.5, 37°C, mutant enzyme Y343F) [Kim 2021]; 3.1 mM-1 s-1 for dabsyl-L-methionine (R)-sulfoxide (pH 7.5, 37°C, wild-type enzyme) [Kim 2021]
Localisation in Helicobacter pylori: extracellular (secretion of MsrA, EC 1.8.4.11, and MsrB fused together) [Ezraty 2005]; membrane [Alamuri 2004]; no activity in the cytoplasm [Alamuri 2004]
Variants in Helicobacter pylori: construction of an enzyme-deficient mutant strain which shows diminished growth in presence of chemical oxidants with rapid loss of viability compared to the wild-type strain, activity can be recovered by complementation with the wild-type gene, study of oxidative stress resistance and colonization activity [Alamuri 2004]; D197A (kcat/Km for dabsyl-L-methionine (R)-sulfoxide is 2.6fold lower than wild-type value) [Kim 2021]; E193A (kcat/Km for dabsyl-L-methionine (R)-sulfoxide is 2.4fold lower than wild-type value) [Kim 2021]; E193A/D197A (kcat/Km for dabsyl-L-methionine (R)-sulfoxide is 3.1fold lower than wild-type value) [Kim 2021]; E339A (kcat/Km for dabsyl-L-methionine (R)-sulfoxide is 1.39fold lower than wild-type value) [Kim 2021]; Y343F (kcat/Km for dabsyl-L-methionine (R)-sulfoxide is 1.1fold lower than wild-type value) [Kim 2021]
Subunits in Helicobacter pylori: MsrA, EC 1.8.4.11, and MsrB are fused together [Ezraty 2005]; x * 43000, Msr, SDS-PAGE [Alamuri 2004]
Molecular weight in Helicobacter pylori: 43000 Da (x * 43000, Msr, SDS-PAGE) [Alamuri 2004]
pH optimum in Helicobacter pylori: 7.4 (assay at) [Alamuri 2004]
Crystal structure in Helicobacter pylori: sitting drop vapor diffusion method, crystal structure of HpMsrAB C44S/C318S at 2.2 A, which shows that a linker region (Hpiloop, 193-205) between two domains interacts with each HpMsrA or HpMsrB domain via three salt bridges (E193-K107, D197-R103, and K200-D339) [Kim 2021]
Cloning in Helicobacter pylori: msr gene, DNA sequence determination and analysis, subcloning in Escherichia coli strain DH5-alpha, functional complementation of the enzyme-deficient mutant with the wild-type gene [Alamuri 2004]; expresion in Escherichia coli BL-21 Star (DE3) [Kim 2021]
Names used in Helicobacter pylori: methionine sulfoxide reductase [Weissbach 2005, Ezraty 2005]; MSR [Weissbach 2005, Alamuri 2004]; MsrA/B (bifunctional enzyme: EC 1.8.4.11/EC 1.8.4.12) [Weissbach 2005]; MsrB [Ezraty 2005]; methionine sulphoxide reductase [Alamuri 2004]; msrAB [Kim 2021]

Protein in Trypanosoma cruzi: V5BL87 [Arias 2020]
Substrates and products in Trypanosoma cruzi: L-methionine-(R)-S-oxide + tryparedoxin I -> L-methionine + tryparedoxin I disulfide + H2O [Arias 2020]; no activity with glutathione [Arias 2020]; N-acetyl-L-methionine-(R)-S-oxide + thioredoxin -> N-acetyl-L-methionine + thioredoxin disulfide + H2O [Arias 2020]; N-acetyl-L-methionine-(R)-S-oxide + tryparedoxin I -> N-acetyl-L-methionine + tryparedoxin I disulfide + H2O [Arias 2020]; trypanothione disulfide + NADPH + H+ -> trypanothione + NADP+ [Arias 2020]
KM in Trypanosoma cruzi: 0.0016 mM for tryparedoxin I (pH 7.5, 30°C, cosubstrate: N-acetyl-L-methionine-(R)-S-oxide, mutant enzyme C72S) [Arias 2020]; 0.0019 mM for tryparedoxin I (pH 7.5, 30°C, cosubstrate: N-acetyl-L-methionine-(R)-S-oxide, mutant enzyme C74S) [Arias 2020]; 0.0021 mM for tryparedoxin I (pH 7.5, 30°C, cosubstrate: N-acetyl-L-methionine-(R)-S-oxide) [Arias 2020]; 0.0055 mM for thioredoxin (pH 7.5, 30°C, cosubstrate: N-acetyl-L-methionine-(R)-S-oxide) [Arias 2020]; 0.043 mM for N-acetyl-L-methionine-(R)-S-oxide (pH 7.5, 30°C, cosubstrate: trypanothione, mutant enzyme C72S/C74S) [Arias 2020]; 0.045 mM for N-acetyl-L-methionine-(R)-S-oxide (pH 7.5, 30°C, cosubstrate: tryparedoxin I, mutant enzyme C72S) [Arias 2020]; 0.047 mM for N-acetyl-L-methionine-(R)-S-oxide (pH 7.5, 30°C, cosubstrate: tryparedoxin I, mutant enzyme C74S) [Arias 2020]; 0.2 mM for N-acetyl-L-methionine-(R)-S-oxide (pH 7.5, 30°C, cosubstrate: tryparedoxin I) [Arias 2020]; 0.204 mM for trypanothione disulfide (pH 7.5, 30°C, cosubstrate: N-acetyl-L-methionine-(R)-S-oxide, mutant enzyme C72S/C74S) [Arias 2020]; 1 mM for L-methionine-(R)-S-oxide (pH 7.5, 30°C, cosubstrate: tryparedoxin I) [Arias 2020]
kcat in Trypanosoma cruzi: 0.00052 s-1 for N-acetyl-L-methionine-(R)-S-oxide (pH 7.5, 30°C, cosubstrate: tryparedoxin I, mutant enzyme C72S) [Arias 2020]; 0.00067 s-1 for tryparedoxin I (pH 7.5, 30°C, cosubstrate: N-acetyl-L-methionine-(R)-S-oxide, mutant enzyme C72S) [Arias 2020]; 0.0016 s-1 for N-acetyl-L-methionine-(R)-S-oxide (pH 7.5, 30°C, cosubstrate: tryparedoxin I, mutant enzyme C74S) [Arias 2020]; 0.002 s-1 for L-methionine-(R)-S-oxide (pH 7.5, 30°C, cosubstrate: tryparedoxin I, wild-type enzyme) [Arias 2020]; 0.0023 s-1 for N-acetyl-L-methionine-(R)-S-oxide (pH 7.5, 30°C, cosubstrate: trypanothione, mutant enzyme C72S/C74S) [Arias 2020]; 0.0025 s-1 for tryparedoxin I (pH 7.5, 30°C, cosubstrate: N-acetyl-L-methionine-(R)-S-oxide, mutant enzyme C74S) [Arias 2020]; 0.0048 s-1 for trypanothione disulfide (pH 7.5, 30°C, cosubstrate: N-acetyl-L-methionine-(R)-S-oxide, mutant enzyme C72S/C74S) [Arias 2020]; 0.0048 s-1 for N-acetyl-L-methionine-(R)-S-oxide (pH 7.5, 30°C, cosubstrate: tryparedoxin I, wild-type enzyme) [Arias 2020]; 0.0056 s-1 for thioredoxin (pH 7.5, 30°C, cosubstrate: N-acetyl-L-methionine-(R)-S-oxide, wild-type enzyme) [Arias 2020]; 0.00583 s-1 for tryparedoxin I (pH 7.5, 30°C, cosubstrate: N-acetyl-L-methionine-(R)-S-oxide, wild-type enzyme) [Arias 2020]
kcat/KM in Trypanosoma cruzi: 0.002 mM-1 s-1 for L-methionine-(R)-S-oxide (pH 7.5, 30°C, cosubstrate: tryparedoxin I) [Arias 2020]; 0.011 mM-1 s-1 for N-acetyl-L-methionine-(R)-S-oxide (pH 7.5, 30°C, cosubstrate: tryparedoxin I, mutant enzyme C72S) [Arias 2020]; 0.024 mM-1 s-1 for trypanothione disulfide (pH 7.5, 30°C, cosubstrate: N-acetyl-L-methionine-(R)-S-oxide, mutant enzyme C72S/C74S) [Arias 2020]; 0.024 mM-1 s-1 for N-acetyl-L-methionine-(R)-S-oxide (pH 7.5, 30°C, cosubstrate: tryparedoxin I) [Arias 2020]; 0.034 mM-1 s-1 for N-acetyl-L-methionine-(R)-S-oxide (pH 7.5, 30°C, cosubstrate: tryparedoxin I, mutant enzyme C74S) [Arias 2020]; 0.054 mM-1 s-1 for N-acetyl-L-methionine-(R)-S-oxide (pH 7.5, 30°C, cosubstrate: trypanothione, mutant enzyme C72S/C74S) [Arias 2020]; 0.417 mM-1 s-1 for tryparedoxin I (pH 7.5, 30°C, cosubstrate: N-acetyl-L-methionine-(R)-S-oxide, mutant enzyme C72S) [Arias 2020]; 1.03 mM-1 s-1 for thioredoxin (pH 7.5, 30°C, cosubstrate: N-acetyl-L-methionine-(R)-S-oxide) [Arias 2020]; 1.307 mM-1 s-1 for tryparedoxin I (pH 7.5, 30°C, cosubstrate: N-acetyl-L-methionine-(R)-S-oxide, mutant enzyme C74S) [Arias 2020]; 2.778 mM-1 s-1 for tryparedoxin I (pH 7.5, 30°C, cosubstrate: N-acetyl-L-methionine-(R)-S-oxide) [Arias 2020]
Function in Trypanosoma cruzi: metabolism (epimastigotes overexpressing the enzyme (MSRB) exhibit inhibition of the metacyclogenesis process) [Arias 2020]
Localisation in Trypanosoma cruzi: cytosol [Arias 2020]; mitochondrion [Arias 2020]
Source tissue in Trypanosoma cruzi: epimastigote [Arias 2020]
Variants in Trypanosoma cruzi: C128S (inactive mutant enzyme) [Arias 2020]; C72S (similar catalytic efficiency (regarding wild-type protein) for the reduction of N-acetyl-L-methionine-(R)-S-oxide. About 7fold less efficient for tryparedoxin I oxidation than the wild-type enzyme. The mutant enzyme does not exhibit changes in electrophoretic motility respect to wild-type enzyme) [Arias 2020]; C72S/C74S (similar catalytic efficiency (regarding wild-type protein) for the reduction of N-acetyl-L-methionine-(R)-S-oxide. The mutant enzyme is unable to use Trypanosoma cruzi tryparedoxin or Trypanosoma cruzi thioredoxin as reducing substrates, being able to use trypanothione disulfide as a direct reducing substrate. The double mutation allows the protein to use glutathione as a reductant) [Arias 2020]; C74S (similar catalytic efficiency (regarding wild-type protein) for the reduction of N-acetyl-L-methionine-(R)-S-oxide. About 2fold less efficient for tryparedoxin I oxidation than the wild-type enzyme. The mutant enzyme does not exhibit changes in electrophoretic motility respect to wild-type enzyme) [Arias 2020]
Names used in Trypanosoma cruzi: methionine sulfoxide reductase B [Arias 2020]; MsrB [Arias 2020]; TCDM_06423 [Arias 2020]

Protein in Saccharomyces cerevisiae: MsrB variants one of which is also called Sel-X [Weissbach 2005]; studied in [Moskovitz 2005a, Petropoulos 2005]; enzyme MsrB [Koc 2004]; isozymes MsrB1-3 [Moskovitz 2005b]
Natural substrates and products in Saccharomyces cerevisiae: L-methionine (R)-sulfoxide + thioredoxin -> L-methionine + thioredoxin disulfide + H2O (MsrB is specific for the R-form, enzyme variants with specificities for either free or protein-bound methionine) [Weissbach 2005]; the enzyme protects cells against oxidative damage and plays a role in age-related diseases [Weissbach 2005]; L-methionine (R)-sulfoxide + thioredoxin -> L-methionine + thioredoxin disulfide + H2O (MsrB is specific for the R-form) [Moskovitz 2005a, Petropoulos 2005]; recycling of free methionine, enzyme reverses the oxidative damage at methionine protein residues oxidized to methionine sulfoxide being a major cause of aging, Msr can regulate protein function, be involved in signal transduction, and prevent accumulation of faulty proteins, MsrB has several different physiological repair and regulatory functions, overview [Moskovitz 2005a]; cellular system of balancing native proteins and oxidatively damaged proteins by use of protein biosynthesis, protein oxidative modification, protein elimination, and oxidized protein repair involving the enzyme, overview, enzyme protects against oxidative damage of proteins, enzyme activity is not age-related [Petropoulos 2005]; L-methionine (R)-sulfoxide + thioredoxin -> L-methionine + thioredoxin disulfide + H2O (MsrB specifically reduces the R-form of methionine sulfoxide) [Koc 2004]; the enzyme is essential in protection of the cells against oxidative damage by reactive oxygen species, yeast cell life span analysis of wild-type and mutant cells, the latter either overexpress or lack enzyme activity, overview [Koc 2004]; L-methionine-(R)-S-oxide + thioredoxin -> L-methionine + thioredoxin disulfide + H2O [Moskovitz 2005b]; roles of methionine sulfoxide reductases in antioxidant defense, protein regulation via alternating it between active and inactive form, and survival, MsrB protects cells from the cytotoxic effects of reactive oxygen species, ROS, overview, regulation of MsrB expression, overview [Moskovitz 2005b]
Substrates and products in Saccharomyces cerevisiae: N-acetyl-L-methionine (R)-sulfoxide + thioredoxin -> N-acetyl-L-methionine + thioredoxin disulfide + H2O (MsrB is specific for the R-form) [Petropoulos 2005]; dabsyl-L-methionine (R)-sulfoxide + thioredoxin -> dabsyl-L-methionine + thioredoxin disulfide + H2O (MsrB specifically reduces the R-form of methionine sulfoxide) [Koc 2004]; L-methionine-(R)-S-oxide + thioredoxin -> L-methionine + thioredoxin disulfide + H2O (stereospecific reduction) [Moskovitz 2005b]; the enzyme utilizes free and protein-bound methionine-(R)-S-oxide as substrate, but prefers the latter, methionine oxidation inactivates the proteins showing equal distribution of S-MetO and R-MetO [Moskovitz 2005b]
Cofactors in Saccharomyces cerevisiae: thioredoxin [Weissbach 2005, Moskovitz 2005a, Petropoulos 2005, Koc 2004, Moskovitz 2005b]
Metals and ions in Saccharomyces cerevisiae: selenium (selenoprotein) [Weissbach 2005]; the major isozyme of MsrB, MsrB1, is a selenoprotein, selenium affects the expression of MsrB [Moskovitz 2005b]
Activators (+) in Saccharomyces cerevisiae: MsrB expression is induced by heat shock and alkylating methyl-methanesulfonate treatment [Moskovitz 2005a]; starvation induces MsrB expression, also heat treatment and methylmethanesulfonate induce the enzyme [Moskovitz 2005b]
Specific activity in Saccharomyces cerevisiae: recombinant activity in overexpressing yeast cells [Koc 2004]
Localisation in Saccharomyces cerevisiae: cytosol (Sel-X, a MsrB enzyme form variant) [Weissbach 2005]; mitochondrion (Sel-X, a MsrB enzyme form variant) [Weissbach 2005]; intracellular [Moskovitz 2005b]
Variants in Saccharomyces cerevisiae: H2O2 shortens the life span of cells in constructed null mutants, the mutants show decreased MsrB activity with age compared to the wild-type enzyme [Moskovitz 2005a]; yeast cells lacking MsrB show increased sensitivity to oxidative damage, and methionine-(R)-S-oxide accumulation [Moskovitz 2005b]
pH optimum in Saccharomyces cerevisiae: 7.5 (assay at) [Koc 2004]
Temperature optimum in Saccharomyces cerevisiae: 37 °C (assay at) [Koc 2004]
Cloning in Saccharomyces cerevisiae: overexpression of MsrB in a yeast strain, expression of MsrB as N-terminally 6His-tagged protein in Escherichia coli strain BL-21 [Koc 2004]
Names used in Saccharomyces cerevisiae: methionine sulfoxide reductase [Weissbach 2005, Moskovitz 2005a, Koc 2004]; MsrB [Weissbach 2005, Moskovitz 2005a, Petropoulos 2005, Koc 2004, Moskovitz 2005b]; Sel-X [Weissbach 2005]; peptide methionine sulfoxide reductase [Petropoulos 2005]; methionine sulfoxide reductase B [Moskovitz 2005b]; the enzyme belongs to the Msr family of enzymes [Moskovitz 2005b]

References:
[Olry 2002] Olry, A.; Boschi-Muller, S.; Marraud, M.; Sanglier-Cianferani, S.; Van Dorsselear, A.; Branlant, G. Characterization of the methionine sulfoxide reductase activities of PILB, a probable virulence factor from Neisseria meningitidis (2002), J. Biol. Chem., 277, 12016-12022.
[Kauffmann 2002] Kauffmann, B.; Favier, F.; Olry, A.; Boschi-Muller, S.; Carpentier, P.; Branlant, G.; Aubry, A. Crystallization and preliminary X-ray diffraction studies of the peptide methionine sulfoxide reductase B domain of Neisseria meningitidis PILB (2002), Acta Crystallogr. Sect. D, 58, 1467-1469.
[Olry 2004] Olry, A.; Boschi-Muller, S.; Branlant, G. Kinetic characterization of the catalytic mechanism of methionine sulfoxide reductase B from Neisseria meningitidis (2004), Biochemistry, 43, 11616-11622.
[Weissbach 2005] Weissbach, H.; Resnick, L.; Brot, N. Methionine sulfoxide reductases: history and cellular role in protecting against oxidative damage (2005), Biochim. Biophys. Acta, 1703, 203-212.
[Moskovitz 2005a] Moskovitz, J. Methionine sulfoxide reductases: ubiquitous enzymes involved in antioxidant defense, protein regulation, and prevention of aging-associated diseases (2005), Biochim. Biophys. Acta, 1703, 213-219.
[Ezraty 2005] Ezraty, B.; Aussel, L.; Barras, F. Methionine sulfoxide reductases in prokaryotes (2005), Biochim. Biophys. Acta, 1703, 221-229.
[Boschi-Muller 2005] Boschi-Muller, S.; Olry, A.; Antoine, M.; Branlant, G. The enzymology and biochemistry of methionine sulfoxide reductases (2005), Biochim. Biophys. Acta, 1703, 231-238.
[Kauffmann 2005] Kauffmann, B.; Aubry, A.; Favier, F. The three-dimensional structures of peptide methionine sulfoxide reductases: current knowledge and open questions (2005), Biochim. Biophys. Acta, 1703, 249-260.
[Petropoulos 2005] Petropoulos, I.; Friguet, B. Protein maintenance in aging and replicative senescence: a role for the peptide methionine sulfoxide reductases (2005), Biochim. Biophys. Acta, 1703, 261-266.
[Alamuri 2004] Alamuri, P.; Maier, R.J. Methionine sulphoxide reductase is an important antioxidant enzyme in the gastric pathogen Helicobacter pylori (2004), Mol. Microbiol., 53, 1397-1406.
[Lowther 2002] Lowther, W.T.; Weissbach, H.; Etienne, F.; Brot, N.; Matthews, B.W. The mirrored methionine sulfoxide reductases of Neisseria gonorrhoeae pilB (2002), Nat. Struct. Biol., 9, 348-352.
[Koc 2004] Koc, A.; Gasch, A.P.; Rutherford, J.C.; Kim, H.Y.; Gladyshev, V.N. Methionine sulfoxide reductase regulation of yeast lifespan reveals reactive oxygen species-dependent and -independent components of aging (2004), Proc. Natl. Acad. Sci. USA, 101, 7999-8004.
[Moskovitz 2005b] Moskovitz, J. Roles of methionine suldfoxide reductases in antioxidant defense, protein regulation and survival (2005), Curr. Pharm. Des., 11, 1451-1457.
[Brot 2006] Brot, N.; Collet, J.F.; Johnson, L.C.; Jonsson, T.J.; Weissbach, H.; Lowther, W.T. The thioredoxin domain of Neisseria gonorrhoeae PilB can use electrons from DsbD to reduce downstream methionine sulfoxide reductases (2006), J. Biol. Chem., 281, 32668-32675.
[Skaar 2002] Skaar, E.P.; Tobiason, D.M.; Quick, J.; Judd, R.C.; Weissbach, H.; Etienne, F.; Brot, N.; Seifert, H.S. The outer membrane localization of the Neisseria gonorrhoeae MsrA/B is involved in survival against reactive oxygen species (2002), Proc. Natl. Acad. Sci. USA, 99, 10108-10113.
[Olry 2005] Olry, A.; Boschi-Muller, S.; Yu, H.; Burnel, D.; Branlant, G. Insights into the role of the metal binding site in methionine-R-sulfoxide reductases B (2005), Protein Sci., 14, 2828-2837.
[Boschi-Muller 2008] Boschi-Muller, S.; Gand, A.; Branlant, G. The methionine sulfoxide reductases: Catalysis and substrate specificities (2008), Arch. Biochem. Biophys., 474, 266-273.
[Kim 2007] Kim, H.Y.; Gladyshev, V.N. Methionine sulfoxide reductases: selenoprotein forms and roles in antioxidant protein repair in mammals (2007), Biochem. J., 407, 321-329.
[Quinternet 2008] Quinternet, M.; Tsan, P.; Neiers, F.; Beaufils, C.; Boschi-Muller, S.; Averlant-Petit, M.C.; Branlant, G.; Cung, M.T. Solution structure and dynamics of the reduced and oxidized forms of the N-terminal domain of PilB from Neisseria meningitidis (2008), Biochemistry, 47, 8577-8589.
[Neiers 2007] Neiers, F.; Sonkaria, S.; Olry, A.; Boschi-Muller, S.; Branlant, G. Characterization of the amino acids from Neisseria meningitidis methionine sulfoxide reductase B involved in the chemical catalysis and substrate specificity of the reductase step (2007), J. Biol. Chem., 282, 32397-32405.
[Ranaivoson 2009] Ranaivoson, F.M.; Neiers, F.; Kauffmann, B.; Boschi-Muller, S.; Branlant, G.; Favier, F. Methionine sulfoxide reductase B displays a high level of flexibility (2009), J. Mol. Biol., 394, 83-93.
[Kim 2021] Kim, S.; Lee, K.; Park, S.H.; Kwak, G.H.; Kim, M.S.; Kim, H.Y.; Hwang, K.Y. Structural insights into a bifunctional peptide methionine sulfoxide reductase MsrA/B fusion protein from Helicobacter pylori (2021), Antioxidants (Basel), 10, 389 .
[Arias 2020] Arias, D.G.; Cabeza, M.S.; Echarren, M.L.; Faral-Tello, P.; Iglesias, A.A.; Robello, C.; Guerrero, S.A. On the functionality of a methionine sulfoxide reductase B from Trypanosoma cruzi (2020), Free Radic. Biol. Med., 158, 96-114 .